Reaction: O2 + 3-(4-Hydroxyphenyl)pyruvate <-> CO2 + 4-Hydroxymandelate (SABIO-RK)
KEGG Reaction: R05778
MetaNetX Reaction: MNXR109830
MetaCyc Reaction: 1.13.11.46-RXN

Arabidopsis thaliana: 4-hydroxymandelate synthase (EC 1.13.11.46). Source: Catalytic, noncatalytic, and inhibitory phenomena: kinetic analysis of (4-hydroxyphenyl)pyruvate dioxygenase from Arabidopsis thaliana (PMID 16681377).
  - O2 + 3-(4-Hydroxyphenyl)pyruvate => 4-Hydroxymandelate + CO2; rate law Sequential Bi Bi; recombinant; pH 7, 4 °C; concentration(O2) 0 to 0.00025 M, Km(3-(4-Hydroxyphenyl)pyruvate) 6.9e-06 ± 1.9e-06 M, kcat 0.065 ± 0.005 s^-1, kcat/Km(O2) 560 ± 270 M^-1 s^-1, kcat/Km(3-(4-Hydroxyphenyl)pyruvate) 9400 ± 1000 M^-1 s^-1, concentration(unknown compound) 5e-07 M, concentration(3-(4-Hydroxyphenyl)pyruvate) 0 to 0.0004 M, Km(O2) 0.000115 ± 2.6e-05 M